# transcription factor E2F1
KEGG ortholog K17454

## Pathways
- Endocrine resistance (map01522)
- Cell cycle (map04110)
- Mitophagy - animal (map04137)
- Cellular senescence (map04218)
- Cushing syndrome (map04934)
- Hepatitis C (map05160)
- Hepatitis B (map05161)
- Human cytomegalovirus infection (map05163)
- Human papillomavirus infection (map05165)
- Human T-cell leukemia virus 1 infection (map05166)
- Kaposi sarcoma-associated herpesvirus infection (map05167)
- Epstein-Barr virus infection (map05169)
- Pathways in cancer (map05200)
- MicroRNAs in cancer (map05206)
- Chemical carcinogenesis - receptor activation (map05207)
- Pancreatic cancer (map05212)
- Glioma (map05214)
- Prostate cancer (map05215)
- Melanoma (map05218)
- Bladder cancer (map05219)
- Chronic myeloid leukemia (map05220)
- Small cell lung cancer (map05222)
- Non-small cell lung cancer (map05223)
- Breast cancer (map05224)
- Hepatocellular carcinoma (map05225)
- Gastric cancer (map05226)

## Functional classification
- KEGG Orthology (KO) > Brite Hierarchies > Protein families: genetic information processing > Transcription factors
- Transcription factors > Eukaryotic type > Helix-turn-helix > Fork head/winged helix cell cycle-controlling factors, E2F

## Genes in model organisms
- Homo sapiens (human): E2F1
- Mus musculus (house mouse): E2f1
- Rattus norvegicus (rat): E2f1
- Danio rerio (zebrafish): e2f1

## References
- Helin K et al. A cDNA encoding a pRB-binding protein with properties of the transcription factor E2F. Cell 70:337-50 (1992) PMID:1638634
- Sylvestre Y et al. An E2F/miR-20a autoregulatory feedback loop. J Biol Chem 282:2135-43 (2007) doi:10.1074/jbc.M608939200
